Reaction: malonyl-CoA/(S)-methylmalonyl-CoA:4-nitrobenzoyl-CoA (methyl)malonyltransferase (demethylluteothin-forming)
KEGG reaction R12467

Equation
4-Nitrobenzoyl-CoA + Malonyl-CoA + 4 (S)-Methylmalonyl-CoA + 4 NADPH + 4 H+ <=> Demethylluteothin + 5 CO2 + 6 CoA + 4 NADP+ + 3 H2O

Compounds
H2O (C00001, H2O)
NADPH (C00005, C21H30N7O17P3)
NADP+ (C00006, C21H29N7O17P3)
CoA (C00010, C21H36N7O16P3S)
CO2 (C00011, CO2)
H+ (C00080, H)
Malonyl-CoA (C00083, C24H38N7O19P3S)
(S)-Methylmalonyl-CoA (C00683, C25H40N7O19P3S)
Demethylluteothin (C22086, C21H23NO5)
4-Nitrobenzoyl-CoA (C22178, C28H39N8O19P3S)

Enzymes
aureothin polyketide synthase system (EC 2.3.1.289)

Cross-references
RHEA: 58935
